allose
Rattus norvegicus, Comparative Toxicogenomics Database, MeSH C002055

Effects on cell and tissue processes:
- [Benzo(a)pyrene affects glucose metabolic process] which results in decreased abundance of allose, in Lung (PMID 36736873)
